Curated chemical-gene interactions, Comparative Toxicogenomics Database
Organism: Homo sapiens

The compound results in decreased expression of protein:
- AGER, BACE1 (PMID 23541064)
- MCL1 (PMID 34963561)

The compound affects the localization of protein:
- RELA (PMID 24960061)

Interactions in context:
- the compound inhibits the reaction [Daunorubicin results in increased expression of ABCB1 mRNA] (PMID 34963561)
- the compound inhibits the reaction [Daunorubicin results in increased expression of ABCB1 protein] (PMID 34963561)
- the compound inhibits the reaction [S100B protein results in increased expression of AGER protein] (PMID 23541064)
- the compound inhibits the reaction [cyanidin-3-O-beta-glucopyranoside inhibits the reaction [AGT protein results in increased expression of NOS2 protein]] (PMID 27983965)
- the compound inhibits the reaction [S100B protein results in increased expression of BACE1 protein] (PMID 23541064)
- the compound inhibits the reaction [Diethylhexyl Phthalate results in increased cleavage of CASP1 protein] (PMID 36774801)
- the compound promotes the reaction [cordycepin results in decreased expression of CXCR4 protein] (PMID 31746344)
- the compound inhibits the reaction [Diethylhexyl Phthalate results in increased cleavage of GSDMD protein] (PMID 36774801)
- the compound inhibits the reaction [Diethylhexyl Phthalate results in increased cleavage of IL1B protein] (PMID 36774801)
- the compound inhibits the reaction [Particulate Matter results in increased secretion of IL1B protein] (PMID 32922182)
- the compound inhibits the reaction [TNF protein results in increased expression of MAPK15 mRNA] (PMID 36425765)
- the compound inhibits the reaction [TNF protein results in increased expression of MAPK15 protein] (PMID 36425765)
- the compound inhibits the reaction [perfluorooctanoic acid results in increased expression of and results in increased activity of MMP2 protein] (PMID 24960061)
- the compound inhibits the reaction [perfluorooctanoic acid results in increased expression of MMP2 mRNA] (PMID 24960061, 29753068)
- the compound inhibits the reaction [perfluorooctanoic acid results in increased expression of MMP2 protein] (PMID 29753068)
- [the compound co-treated with kahweol acetate] inhibits the reaction [Tetradecanoylphorbol Acetate results in increased secretion of and results in increased activity of MMP9 protein] (PMID 30590137)
- the compound inhibits the reaction [perfluorooctanoic acid results in increased expression of and results in increased activity of MMP9 protein] (PMID 24960061)
- the compound inhibits the reaction [perfluorooctanoic acid results in increased expression of MMP9 mRNA] (PMID 24960061, 29753068)
- the compound inhibits the reaction [perfluorooctanoic acid results in increased expression of MMP9 protein] (PMID 29753068)
- the compound inhibits the reaction [Tetradecanoylphorbol Acetate results in increased expression of MMP9 mRNA] (PMID 20152819, 21354279)
- the compound inhibits the reaction [Tetradecanoylphorbol Acetate results in increased expression of MMP9 protein] (PMID 20152819, 21354279)
- the compound inhibits the reaction [Tetradecanoylphorbol Acetate results in increased secretion of and results in increased activity of MMP9 protein] (PMID 30590137)
- the compound promotes the reaction [Curcumin inhibits the reaction [Tetradecanoylphorbol Acetate results in increased expression of MMP9 mRNA]] (PMID 20152819)
- the compound promotes the reaction [Curcumin inhibits the reaction [Tetradecanoylphorbol Acetate results in increased expression of MMP9 protein]] (PMID 20152819)
- Curcumin promotes the reaction [the compound inhibits the reaction [Tetradecanoylphorbol Acetate results in increased expression of MMP9 mRNA]] (PMID 20152819)
- Curcumin promotes the reaction [the compound inhibits the reaction [Tetradecanoylphorbol Acetate results in increased expression of MMP9 protein]] (PMID 20152819)
- the compound inhibits the reaction [o,p'-DDT results in increased expression of MUC5AC mRNA] (PMID 34167450)
- the compound inhibits the reaction [Particulate Matter results in increased expression of NLRP1 protein] (PMID 32922182)
- the compound inhibits the reaction [Diethylhexyl Phthalate results in increased expression of NLRP3 protein] (PMID 36774801)
- the compound affects the reaction [flubendazole results in increased activity of RELA protein] (PMID 32652169)
- the compound inhibits the reaction [Diethylhexyl Phthalate results in increased phosphorylation of RELA protein] (PMID 36774801)
- the compound inhibits the reaction [perfluorooctanoic acid affects the localization of RELA protein] (PMID 24960061)
- [cordycepin co-treated with the compound] results in decreased localization of RELA protein (PMID 31746344)
- SLC39A5 protein promotes the reaction [the compound inhibits the reaction [Diethylhexyl Phthalate results in increased phosphorylation of RELA protein]] (PMID 36774801)
- SLC39A5 protein promotes the reaction [the compound inhibits the reaction [Diethylhexyl Phthalate results in increased expression of TNF protein]] (PMID 36774801)
- the compound inhibits the reaction [Diethylhexyl Phthalate results in increased expression of TNF protein] (PMID 36774801)
- the compound inhibits the reaction [Glupearl 19S results in increased expression of TSLP mRNA] (PMID 32493875)

Effects on cell and tissue processes:
- the compound inhibits the reaction [NKILA mRNA promotes the reaction [baicalein results in increased apoptotic process]], in Liver, Cell Line, Tumor (PMID 29481769)
- the compound results in increased apoptotic process, in Cell Line, Tumor, Pancreas (PMID 17468103)
- the compound results in increased apoptotic process, in Ovary, Cell Line, Tumor (PMID 29753068)
- Oxygen deficiency promotes the reaction [the compound results in increased apoptotic process], in Cell Line, Tumor, Pancreas (PMID 17468103)
- the compound promotes the reaction [Arsenic Trioxide results in increased cell death], in Leukocytes, Cell Line, Tumor (PMID 20810208)
- the compound promotes the reaction [Arsenic Trioxide results in increased cell death], in Prostate, Cell Line, Tumor (PMID 20810208)
- the compound promotes the reaction [Hydrogen Peroxide results in increased cell death], in Prostate, Cell Line, Tumor (PMID 20810208)
- the compound inhibits the reaction [NKILA mRNA promotes the reaction [baicalein results in decreased cell growth]], in Liver, Cell Line, Tumor (PMID 29481769)
- the compound promotes the reaction [sodium arsenite results in decreased cell growth], in HL-60 Cells (PMID 30125548)
- the compound inhibits the reaction [NKILA mRNA promotes the reaction [baicalein results in decreased cell migration]], in Liver, Cell Line, Tumor (PMID 29481769)
- the compound inhibits the reaction [perfluorooctanoic acid results in increased cell migration], in Ovary, Cell Line, Tumor (PMID 29753068)
- the compound inhibits the reaction [NKILA mRNA promotes the reaction [baicalein results in decreased cell population proliferation]], in Liver, Cell Line, Tumor (PMID 29481769)
- the compound results in decreased glutathione biosynthetic process, in HL-60 Cells (PMID 30125548)
- the compound inhibits the reaction [cyanidin-3-O-beta-glucopyranoside inhibits the reaction [AGT protein results in increased nitric oxide biosynthetic process]], in Human Umbilical Vein Endothelial Cells, Cell Line (PMID 27983965)
- the compound promotes the reaction [cordycepin results in decreased positive regulation of cell migration], in Liver, Cell Line, Tumor, Hep G2 Cells (PMID 31746344)
- [cordycepin co-treated with the compound] inhibits the reaction [CXCL12 protein results in increased positive regulation of chemotaxis], in Liver, Cell Line, Tumor, Hep G2 Cells (PMID 31746344)
- the compound inhibits the reaction [TNF protein results in increased positive regulation of NF-kappaB transcription factor activity], in Mammary Glands, Human, Cell Line, Tumor (PMID 29158255)
- the compound inhibits the reaction [Diethylhexyl Phthalate results in increased positive regulation of pyroptosis], in Ovary, Granulosa Cells, Cell Line, Tumor (PMID 36774801)

Compound: 4-methyl-N1-(3-phenylpropyl)benzene-1,2-diamine (MeSH C549066)
